Regulon: CsoR regulon
Organism: Listeria monocytogenes EGD-e
Source: RegPrecise 3
Regulator type: Transcription factor
Regulation mode: repressor
Size: 3 genes in 1 operons
Method: comparative genomics reconstruction; positions are relative to the first gene's start codon
Biological process: Copper resistance
Effector: Copper ion, (Cu+)
Regulator family: CsoR
Regulator locus tag: lmo1854
Regulog: CsoR - Listeriaceae

Regulated operons:
Operon csoR-copA-copZ
  Site: ATACCTATAGGGGGTAT at -50 (score 7.1)
  csoR (lmo1854): Copper-sensing transcriptional repressor
  copA (lmo1853): Copper-translocating P-type ATPase (EC 3.6.3.4)
  copZ (lmo1852): Copper chaperone
